# Tubb5 (tubulin, beta 5 class I)

Organism: Mus musculus
Source: PhosphoSitePlus regulatory sites

Modified sites with a known effect (1):
- S172 phosphorylation: NTFSVVPsPKVSDTV | domain Tubulin | function: molecular association, regulation | protein binding: TUBB (disrupted) | note: inhibits tubulin polymerization in vivo and in vitro | PMID 16371510

Protein type: Cytoskeletal; Motility/polarity/chemotaxis
UniProt: P99024
